Organism: Homo sapiens

Regulation collected from pathway and interaction resources:
- Signalling regulators without a cited paper, each acts on [this gene product]: CDK2 [HPRD, PhosphoSite, iPTMnet, phosphoELM]
- Phosphorylation at Ser97 by CDK2 [HPRD, PhosphoSite, phosphoELM]
- Binding partners, no direction known: RASA4 [HPRD, SPIKE; PMID 16169070]; SLC25A20 [HPRD, SPIKE; PMID 16169070]; XRCC6 [HPRD, SPIKE; PMID 16169070]

Intercellular roles and location: intracellular
NetPath pathways: Thymic stromal lymphopoietin (TSLP)

Target: JPT2
Identifier: Q9H910
Protein name: Jupiter microtubule associated homolog 2